Menaquinone biosynthesis in Halorubrum lacusprofundi (strain ATCC 49239 / DSM 5036 / JCM 8891 / ACAM 34)

Class: Quinol/quinone metabolism

Member: 2-succinyl-5-enolpyruvyl-6-hydroxy-3-cyclohexene-1-carboxylate synthase, gene menD (Hlac_1290), UniProt B9LNE4, EC 2.2.1.9
  isochorismate + 2-oxoglutarate + H(+) = 5-enolpyruvoyl-6-hydroxy-2-succinyl-cyclohex-3-ene-1-carboxylate + CO2 [RHEA:25593]
  Cofactors: Mg(2+), Mn(2+), thiamine diphosphate
  Evidence for the pathway: by sequence model
